Vmn1r215 (MGI:MGI:2159687)
GO-CAM causal activity model. Organism: Mus musculus.

Annotated activities:
- Vmn1r215 acts causally upstream of or within response to pheromone [sequence similarity: PMID 11802169]
- Vmn1r215 has pheromone binding [sequence similarity: PMID 11802169]
- Vmn1r215 has pheromone receptor activity [sequence similarity: PMID 11802169]
Other statements:
- Vmn1r215 (located in plasma membrane) [sequence similarity: PMID 11802169]